Curated chemical-gene interactions, Comparative Toxicogenomics Database (part 2 of 3)
Organism: Rattus norvegicus

- [Diethylnitrosamine co-treated with the compound] results in increased expression of DUSP13B mRNA (PMID 18164116)
- [Diethylnitrosamine co-treated with the compound] results in decreased expression of DXO mRNA (PMID 18164116)
- [Diethylnitrosamine co-treated with the compound] results in increased expression of DZIP1L mRNA (PMID 18164116)
- [Diethylnitrosamine co-treated with the compound] results in increased expression of EFEMP2 mRNA (PMID 18164116)
- [Diethylnitrosamine co-treated with the compound] results in increased expression of EGLN3 mRNA (PMID 18164116)
- [Diethylnitrosamine co-treated with the compound] results in decreased expression of EGR1 mRNA (PMID 18164116)
- [Diethylnitrosamine co-treated with the compound] results in increased expression of EHD2 mRNA (PMID 18164116)
- [Diethylnitrosamine co-treated with the compound] results in increased expression of EHD4 mRNA (PMID 18164116)
- [Diethylnitrosamine co-treated with the compound] results in increased expression of ELN mRNA (PMID 18164116)
- [Diethylnitrosamine co-treated with the compound] results in increased expression of EMP1 mRNA (PMID 18164116)
- [Diethylnitrosamine co-treated with the compound] results in increased expression of ENC1 mRNA (PMID 18164116)
- [Diethylnitrosamine co-treated with the compound] results in increased expression of ENPP5 mRNA (PMID 18164116)
- [Diethylnitrosamine co-treated with the compound] results in increased expression of ENTPD2 mRNA (PMID 18164116)
- [Diethylnitrosamine co-treated with the compound] results in increased expression of EPCAM mRNA (PMID 18164116)
- [Diethylnitrosamine co-treated with the compound] results in increased expression of EPDR1 mRNA (PMID 18164116)
- [Diethylnitrosamine co-treated with the compound] results in decreased expression of EPS15 mRNA (PMID 18164116)
- [Diethylnitrosamine co-treated with the compound] results in increased expression of ESM1 mRNA (PMID 18164116)
- [alpha-naphthoflavone co-treated with the compound] results in decreased expression of ESR1 mRNA (PMID 22975028)
- [alpha-naphthoflavone co-treated with the compound] results in decreased expression of ESR2 mRNA (PMID 22975028)
- [Diethylnitrosamine co-treated with the compound] results in increased expression of EZR mRNA (PMID 18164116)
- [Diethylnitrosamine co-treated with the compound] results in increased expression of FABP4 mRNA (PMID 18164116)
- [Diethylnitrosamine co-treated with the compound] results in increased expression of FADS1 mRNA (PMID 18164116)
- [Diethylnitrosamine co-treated with the compound] results in increased expression of FAR1 mRNA (PMID 18164116)
- [Diethylnitrosamine co-treated with the compound] results in increased expression of FBLIM1 mRNA (PMID 18164116)
- [Diethylnitrosamine co-treated with the compound] results in increased expression of FBLN2 mRNA (PMID 18164116)
- [Diethylnitrosamine co-treated with the compound] results in increased expression of FBLN5 mRNA (PMID 18164116)
- [Diethylnitrosamine co-treated with the compound] results in decreased expression of FCNA mRNA (PMID 18164116)
- [Diethylnitrosamine co-treated with the compound] results in decreased expression of FDX1 mRNA (PMID 18164116)
- [Diethylnitrosamine co-treated with the compound] results in decreased expression of FGF21 mRNA (PMID 18164116)
- [Diethylnitrosamine co-treated with the compound] results in increased expression of FHL1 mRNA (PMID 18164116)
- [Diethylnitrosamine co-treated with the compound] results in increased expression of FHL2 mRNA (PMID 18164116)
- [Diethylnitrosamine co-treated with the compound] results in increased expression of FKBP5 mRNA (PMID 18164116)
- [Diethylnitrosamine co-treated with the compound] results in increased expression of FMO2 mRNA (PMID 18164116)
- [Diethylnitrosamine co-treated with the compound] results in increased expression of FMO5 mRNA (PMID 18164116)
- [Diethylnitrosamine co-treated with the compound] results in increased expression of FNDC1 mRNA (PMID 18164116)
- [Diethylnitrosamine co-treated with the compound] results in increased expression of FOS mRNA (PMID 18164116)
- [Diethylnitrosamine co-treated with the compound] results in increased expression of FOSL1 mRNA (PMID 18164116)
- [Diethylnitrosamine co-treated with the compound] results in increased expression of FRZB mRNA (PMID 18164116)
- the compound inhibits the reaction [FSHB protein results in increased expression of LHCGR mRNA] (PMID 26923738)
- [Diethylnitrosamine co-treated with the compound] results in increased expression of FSTL1 mRNA (PMID 18164116)
- [Diethylnitrosamine co-treated with the compound] results in decreased expression of G0S2 mRNA (PMID 18164116)
- [Diethylnitrosamine co-treated with the compound] results in increased expression of G6PD protein (PMID 28903497)
- [Diethylnitrosamine co-treated with the compound] results in decreased expression of GABRG1 mRNA (PMID 18164116)
- [Diethylnitrosamine co-treated with the compound] results in increased expression of GADD45B mRNA (PMID 18164116)
- [Diethylnitrosamine co-treated with the compound] results in increased expression of GALNT10 mRNA (PMID 18164116)
- [Diethylnitrosamine co-treated with the compound] results in decreased expression of GATA3 mRNA (PMID 18164116)
- [Diethylnitrosamine co-treated with the compound] results in increased expression of GBA2 mRNA (PMID 18164116)
- [Diethylnitrosamine co-treated with the compound] results in decreased expression of GCK mRNA (PMID 18164116)
- [Diethylnitrosamine co-treated with the compound] results in increased expression of GDF11 mRNA (PMID 18164116)
- [Diethylnitrosamine co-treated with the compound] results in increased expression of GDF6 mRNA (PMID 18164116)
- [Diethylnitrosamine co-treated with the compound] results in decreased expression of GFER mRNA (PMID 18164116)
- [Diethylnitrosamine co-treated with the compound] results in increased expression of GJA5 mRNA (PMID 18164116)
- [Diethylnitrosamine co-treated with the compound] results in increased expression of GKN1 mRNA (PMID 18164116)
- [Diethylnitrosamine co-treated with the compound] results in decreased expression of GLS2 mRNA (PMID 18164116)
- [Diethylnitrosamine co-treated with the compound] results in increased expression of GLUL mRNA (PMID 18164116)
- [Diethylnitrosamine co-treated with the compound] results in increased expression of GMDS mRNA (PMID 18164116)
- [Diethylnitrosamine co-treated with the compound] results in increased expression of GNG8 mRNA (PMID 18164116)
- [Diethylnitrosamine co-treated with the compound] results in decreased expression of GPAM mRNA (PMID 18164116)
- [Diethylnitrosamine co-treated with the compound] results in increased expression of GPBAR1 mRNA (PMID 18164116)
- [Diethylnitrosamine co-treated with the compound] results in increased expression of GPC3 mRNA (PMID 18164116)
- [Diethylnitrosamine co-treated with the compound] results in increased expression of GPM6A mRNA (PMID 18164116)
- [Diethylnitrosamine co-treated with the compound] results in increased expression of GPM6B mRNA (PMID 18164116)
- [Diethylnitrosamine co-treated with the compound] results in decreased expression of GPT mRNA (PMID 18164116)
- [Diethylnitrosamine co-treated with the compound] results in decreased expression of GPX1 mRNA (PMID 18164116)
- [Diethylnitrosamine co-treated with the compound] results in increased expression of GPX2 mRNA (PMID 18164116, 20045035)
- [Diethylnitrosamine co-treated with the compound] results in increased expression of GPX3 mRNA (PMID 18164116)
- [Diethylnitrosamine co-treated with the compound] results in increased expression of GPX6 mRNA (PMID 18164116)
- [Diethylnitrosamine co-treated with the compound] results in increased expression of GRIA1 mRNA (PMID 18164116)
- [Diethylnitrosamine co-treated with the compound] results in decreased expression of GRM7 mRNA (PMID 18164116)
- [Diethylnitrosamine co-treated with the compound] results in increased expression of GSTA5 mRNA (PMID 18164116, 20045035)
- isoquercitrin inhibits the reaction [[Diethylnitrosamine co-treated with the compound] results in increased expression of GSTA5 mRNA] (PMID 20045035)
- [Diethylnitrosamine co-treated with the compound] results in increased expression of GSTM1 mRNA (PMID 18164116, 20045035)
- isoquercitrin inhibits the reaction [[Diethylnitrosamine co-treated with the compound] results in increased expression of GSTM1 mRNA] (PMID 20045035)
- [Diethylnitrosamine co-treated with the compound] results in increased expression of GSTP2 mRNA (PMID 18164116)
- [Diethylnitrosamine co-treated with the compound] results in increased expression of GUCY2C mRNA (PMID 18164116)
- [Diethylnitrosamine co-treated with the compound] results in decreased expression of HAL mRNA (PMID 18164116)
- [Diethylnitrosamine co-treated with the compound] results in decreased expression of HAMP mRNA (PMID 18164116)
- [Diethylnitrosamine co-treated with the compound] results in increased expression of HAUS1 mRNA (PMID 18164116)
- [Diethylnitrosamine co-treated with the compound] results in increased expression of HBB mRNA (PMID 18164116)
- [Diethylnitrosamine co-treated with the compound] results in increased expression of HCN4 mRNA (PMID 18164116)
- [Diethylnitrosamine co-treated with the compound] results in decreased expression of HDC mRNA (PMID 18164116)
- [Diethylnitrosamine co-treated with the compound] results in increased expression of HIVEP2 mRNA (PMID 18164116)
- [Diethylnitrosamine co-treated with the compound] results in increased expression of HMGCR mRNA (PMID 18164116)
- isoquercitrin inhibits the reaction [the compound results in increased expression of HMOX1 protein] (PMID 21295105)
- [Diethylnitrosamine co-treated with the compound] results in increased expression of HOXA1 mRNA (PMID 18164116)
- [Diethylnitrosamine co-treated with the compound] results in decreased expression of HPGD mRNA (PMID 18164116)
- [Diethylnitrosamine co-treated with the compound] results in increased expression of HSD17B2 mRNA (PMID 18164116)
- [Diethylnitrosamine co-treated with the compound] results in decreased expression of HSD17B6 mRNA (PMID 18164116)
- [Diethylnitrosamine co-treated with the compound] results in increased expression of HSPA1A mRNA (PMID 18164116)
- [Diethylnitrosamine co-treated with the compound] results in increased expression of HSPB2 mRNA (PMID 18164116)
- [Diethylnitrosamine co-treated with the compound] results in increased expression of ICA1 mRNA (PMID 18164116)
- [Diethylnitrosamine co-treated with the compound] results in decreased expression of ID4 mRNA (PMID 18164116)
- [Diethylnitrosamine co-treated with the compound] results in increased expression of IDI1 mRNA (PMID 18164116)
- [Diethylnitrosamine co-treated with the compound] results in decreased expression of IER5 mRNA (PMID 18164116)
- [Diethylnitrosamine co-treated with the compound] results in decreased expression of IGF1 mRNA (PMID 18164116)
- [Diethylnitrosamine co-treated with the compound] results in decreased expression of IGFBP2 mRNA (PMID 18164116)
- [Diethylnitrosamine co-treated with the compound] results in decreased expression of IGTP mRNA (PMID 18164116)
- [Diethylnitrosamine co-treated with the compound] results in increased expression of IHH mRNA (PMID 18164116)
- [Diethylnitrosamine co-treated with the compound] results in decreased expression of IL12A mRNA (PMID 18164116)
- [isoquercitrin co-treated with Diethylnitrosamine co-treated with the compound] results in decreased expression of IL1A mRNA (PMID 21295105)
- [Diethylnitrosamine co-treated with the compound] results in increased expression of IL1R1 mRNA (PMID 18164116)
- [Diethylnitrosamine co-treated with the compound] results in increased expression of IL2RB mRNA (PMID 18164116)
- [Diethylnitrosamine co-treated with the compound] results in increased expression of IL6 mRNA (PMID 21295105)
- [Diethylnitrosamine co-treated with the compound] results in increased expression of INHBB mRNA (PMID 18164116)
- [Diethylnitrosamine co-treated with the compound] results in decreased expression of INSIG2 mRNA (PMID 18164116)
- [Diethylnitrosamine co-treated with the compound] results in decreased expression of IRF1 mRNA (PMID 18164116)
- [Diethylnitrosamine co-treated with the compound] results in increased expression of IRF7 mRNA (PMID 18164116)
- [Diethylnitrosamine co-treated with the compound] results in decreased expression of IRS2 mRNA (PMID 18164116)
- [Diethylnitrosamine co-treated with the compound] results in increased expression of ISG20 mRNA (PMID 18164116)
- [Diethylnitrosamine co-treated with the compound] results in increased expression of ITGA8 mRNA (PMID 18164116)
- [Diethylnitrosamine co-treated with the compound] results in increased expression of ITGB6 mRNA (PMID 18164116)
- [Diethylnitrosamine co-treated with the compound] results in decreased expression of ITPKB mRNA (PMID 18164116)
- [Diethylnitrosamine co-treated with the compound] results in increased expression of ITPKB mRNA (PMID 18164116)
- [Diethylnitrosamine co-treated with the compound] results in increased expression of JAM2 mRNA (PMID 18164116)
- [Diethylnitrosamine co-treated with the compound] results in increased expression of KALRN mRNA (PMID 18164116)
- [Diethylnitrosamine co-treated with the compound] results in decreased expression of KANK1 mRNA (PMID 18164116)
- [Diethylnitrosamine co-treated with the compound] results in increased expression of KCNA2 mRNA (PMID 18164116)
- [Diethylnitrosamine co-treated with the compound] results in decreased expression of KCNT2 mRNA (PMID 18164116)
- [Diethylnitrosamine co-treated with the compound] results in increased expression of KIF12 mRNA (PMID 18164116)
- [Diethylnitrosamine co-treated with the compound] results in increased expression of KIF22 mRNA (PMID 18164116)
- [Diethylnitrosamine co-treated with the compound] results in increased expression of KIF4 mRNA (PMID 18164116)
- [Diethylnitrosamine co-treated with the compound] results in increased expression of KNSTRN mRNA (PMID 18164116)
- [Diethylnitrosamine co-treated with the compound] results in decreased expression of KRT14 mRNA (PMID 18164116)
- [Diethylnitrosamine co-treated with the compound] results in increased expression of KRT19 mRNA (PMID 18164116)
- [Diethylnitrosamine co-treated with the compound] results in increased expression of KRT20 mRNA (PMID 18164116)
- [Diethylnitrosamine co-treated with the compound] results in decreased expression of KRT23 mRNA (PMID 18164116)
- [Diethylnitrosamine co-treated with the compound] results in decreased expression of KYNU mRNA (PMID 18164116)
- [Diethylnitrosamine co-treated with the compound] results in increased expression of LAMA5 mRNA (PMID 18164116)
- [Diethylnitrosamine co-treated with the compound] results in increased expression of LBP mRNA (PMID 18164116)
- [Diethylnitrosamine co-treated with the compound] results in decreased expression of LEPR mRNA (PMID 18164116)
- [Diethylnitrosamine co-treated with the compound] results in increased expression of LGALS1 mRNA (PMID 18164116)
- [Diethylnitrosamine co-treated with the compound] results in increased expression of LGALS2 mRNA (PMID 18164116)
- [Diethylnitrosamine co-treated with the compound] results in increased expression of LGALS3BP mRNA (PMID 18164116)
- [Diethylnitrosamine co-treated with the compound] results in increased expression of LMO7 mRNA (PMID 18164116)
- [Diethylnitrosamine co-treated with the compound] results in increased expression of LOX mRNA (PMID 18164116)
- [Diethylnitrosamine co-treated with the compound] results in increased expression of LOXL1 mRNA (PMID 18164116)
- [Diethylnitrosamine co-treated with the compound] results in increased expression of LPAR1 mRNA (PMID 18164116)
- [Diethylnitrosamine co-treated with the compound] results in increased expression of LPIN1 mRNA (PMID 18164116)
- [Diethylnitrosamine co-treated with the compound] results in increased expression of LPL mRNA (PMID 18164116)
- [Diethylnitrosamine co-treated with the compound] results in increased expression of LRAT mRNA (PMID 18164116)
- [Diethylnitrosamine co-treated with the compound] results in decreased expression of LRRN3 mRNA (PMID 18164116)
- [Diethylnitrosamine co-treated with the compound] results in increased expression of LTBP1 mRNA (PMID 18164116)
- [Diethylnitrosamine co-treated with the compound] results in increased expression of LTBP2 mRNA (PMID 18164116)
- [Diethylnitrosamine co-treated with the compound] results in increased expression of LTBP3 mRNA (PMID 18164116)
- [Diethylnitrosamine co-treated with the compound] results in decreased expression of LTC4S mRNA (PMID 18164116)
- [Diethylnitrosamine co-treated with the compound] results in increased expression of LXN mRNA (PMID 18164116)
- [Diethylnitrosamine co-treated with the compound] results in increased expression of LY6B mRNA (PMID 18164116)
- [Diethylnitrosamine co-treated with the compound] results in increased expression of LY6C mRNA (PMID 18164116)
- [Diethylnitrosamine co-treated with the compound] results in increased expression of MAF mRNA (PMID 21295105)
- [Diethylnitrosamine co-treated with the compound] results in increased expression of MAFK mRNA (PMID 18164116)
- [Diethylnitrosamine co-treated with the compound] results in increased expression of MAGED2 mRNA (PMID 18164116)
- [Diethylnitrosamine co-treated with the compound] results in increased expression of MAGEH1 mRNA (PMID 18164116)
- [Diethylnitrosamine co-treated with the compound] results in decreased expression of MAP2K5 mRNA (PMID 18164116)
- [Diethylnitrosamine co-treated with the compound] results in decreased expression of MAPK1 mRNA (PMID 18164116)
- [Diethylnitrosamine co-treated with the compound] results in increased expression of MAPT mRNA (PMID 18164116)
- [Diethylnitrosamine co-treated with the compound] results in decreased expression of MBP mRNA (PMID 18164116)
- [Diethylnitrosamine co-treated with the compound] results in decreased expression of MCPT8 mRNA (PMID 18164116)
- [Diethylnitrosamine co-treated with the compound] results in decreased expression of MDH1 mRNA (PMID 18164116)
- [Diethylnitrosamine co-treated with the compound] results in decreased expression of MDM4 mRNA (PMID 18164116)
- [Diethylnitrosamine co-treated with the compound] results in decreased expression of MECP2 mRNA (PMID 18164116)
- [Diethylnitrosamine co-treated with the compound] results in increased expression of MEGF8 mRNA (PMID 18164116)
- [Diethylnitrosamine co-treated with the compound] results in decreased expression of MEOX2 mRNA (PMID 18164116)
- [Diethylnitrosamine co-treated with the compound] results in increased expression of MEST mRNA (PMID 18164116)
- [Diethylnitrosamine co-treated with the compound] results in increased expression of MGP mRNA (PMID 18164116)
- [Diethylnitrosamine co-treated with the compound] results in decreased expression of MID1IP1 mRNA (PMID 18164116)
- [Diethylnitrosamine co-treated with the compound] results in increased expression of MKNK2 mRNA (PMID 18164116)
- [Diethylnitrosamine co-treated with the compound] results in increased expression of MMD mRNA (PMID 18164116)
- [Diethylnitrosamine co-treated with the compound] results in decreased expression of MME mRNA (PMID 18164116)
- [Diethylnitrosamine co-treated with the compound] results in decreased expression of MMP14 mRNA (PMID 18164116)
- [Diethylnitrosamine co-treated with the compound] results in increased expression of MMP2 mRNA (PMID 18164116, 20045035)
- [Diethylnitrosamine co-treated with the compound] results in increased expression of MMP23 mRNA (PMID 18164116)
- [Diethylnitrosamine co-treated with the compound] results in increased expression of MPZL1 mRNA (PMID 18164116)
- [Diethylnitrosamine co-treated with the compound] results in increased expression of MSMO1 mRNA (PMID 18164116)
- [Diethylnitrosamine co-treated with the compound] results in decreased expression of MSRA mRNA (PMID 18164116)
- [Diethylnitrosamine co-treated with the compound] results in increased expression of MTUS1 mRNA (PMID 18164116)
- [Diethylnitrosamine co-treated with the compound] results in decreased expression of MUP4 mRNA (PMID 18164116)
- [Diethylnitrosamine co-treated with the compound] results in decreased expression of MUP5 mRNA (PMID 18164116)
- [Diethylnitrosamine co-treated with the compound] results in increased expression of MVD mRNA (PMID 18164116)
- [Diethylnitrosamine co-treated with the compound] results in increased expression of MYBPH mRNA (PMID 18164116)
- [Diethylnitrosamine co-treated with the compound] results in increased expression of MYH10 mRNA (PMID 18164116)
- [Diethylnitrosamine co-treated with the compound] results in decreased expression of NAGLT1 mRNA (PMID 18164116)
- [Diethylnitrosamine co-treated with the compound] results in increased expression of NAT8F1 mRNA (PMID 18164116)
- [Diethylnitrosamine co-treated with the compound] results in decreased expression of NFIL3 mRNA (PMID 18164116)
- [Diethylnitrosamine co-treated with the compound] results in increased expression of NFKBIA mRNA (PMID 20045035)
- isoquercitrin inhibits the reaction [[Diethylnitrosamine co-treated with the compound] results in increased expression of NFKBIA mRNA] (PMID 20045035)
- [Diethylnitrosamine co-treated with the compound] results in increased expression of NFS1 mRNA (PMID 18164116)
- [Diethylnitrosamine co-treated with the compound] results in increased expression of NID2 mRNA (PMID 18164116)
- [Diethylnitrosamine co-treated with the compound] results in decreased expression of NMNAT3 mRNA (PMID 18164116)
- [Diethylnitrosamine co-treated with the compound] results in increased expression of NOCT mRNA (PMID 18164116)
- [Diethylnitrosamine co-treated with the compound] results in increased expression of NOL3 mRNA (PMID 18164116)
- [Diethylnitrosamine co-treated with the compound] results in increased expression of NOS2 mRNA (PMID 21295105)
- isoquercitrin inhibits the reaction [[Diethylnitrosamine co-treated with the compound] results in increased expression of NOS2 mRNA] (PMID 21295105)
- [Diethylnitrosamine co-treated with the compound] results in increased expression of NPDC1 mRNA (PMID 18164116)
- [Diethylnitrosamine co-treated with the compound] results in increased expression of NQO1 mRNA (PMID 18164116, 20045035, 21295105)
- [Diethylnitrosamine co-treated with the compound] results in increased expression of NR1D1 mRNA (PMID 18164116)
- [Diethylnitrosamine co-treated with the compound] results in increased expression of NR1D2 mRNA (PMID 18164116)
- [Diethylnitrosamine co-treated with the compound] results in decreased expression of NR1H2 mRNA (PMID 18164116)
- [Diethylnitrosamine co-treated with the compound] results in decreased expression of NR1H4 mRNA (PMID 18164116)
- [Diethylnitrosamine co-treated with the compound] results in increased expression of NRG1 mRNA (PMID 18164116)
- [Diethylnitrosamine co-treated with the compound] results in decreased expression of NRTN mRNA (PMID 18164116)
- [Diethylnitrosamine co-treated with the compound] results in increased expression of NSFL1C mRNA (PMID 18164116)
- [Diethylnitrosamine co-treated with the compound] results in decreased expression of NTF3 mRNA (PMID 18164116)
- [Diethylnitrosamine co-treated with the compound] results in decreased expression of NUAK2 mRNA (PMID 18164116)
- [Diethylnitrosamine co-treated with the compound] results in increased expression of OASL1 mRNA (PMID 18164116)
- [Diethylnitrosamine co-treated with the compound] results in increased expression of OLFML1 mRNA (PMID 18164116)
- [Diethylnitrosamine co-treated with the compound] results in decreased expression of OLR59 mRNA (PMID 18164116)
- [Diethylnitrosamine co-treated with the compound] results in decreased expression of OR9S23B mRNA (PMID 18164116)
- [Diethylnitrosamine co-treated with the compound] results in decreased expression of OSGIN1 mRNA (PMID 18164116)
- [Diethylnitrosamine co-treated with the compound] results in increased expression of PANX2 mRNA (PMID 18164116)
- [Diethylnitrosamine co-treated with the compound] results in decreased expression of PBSN mRNA (PMID 18164116)
- [Diethylnitrosamine co-treated with the compound] results in increased expression of PCDHA4 mRNA (PMID 18164116)
- [Diethylnitrosamine co-treated with the compound] results in increased expression of PCDHB12 mRNA (PMID 18164116)
- [Diethylnitrosamine co-treated with the compound] results in increased expression of PCLAF mRNA (PMID 18164116)
- [Diethylnitrosamine co-treated with the compound] results in increased expression of PCOLCE mRNA (PMID 18164116)
- [Diethylnitrosamine co-treated with the compound] results in increased expression of PCP4 mRNA (PMID 18164116)
- [Diethylnitrosamine co-treated with the compound] results in increased expression of PCSK9 mRNA (PMID 18164116)
- [Diethylnitrosamine co-treated with the compound] results in decreased expression of PDGFA mRNA (PMID 18164116)
- [Diethylnitrosamine co-treated with the compound] results in decreased expression of PDK4 mRNA (PMID 18164116)

Compound: beta-Naphthoflavone (MeSH D019324)
